Altered enzyme and metabolite levels of the citric acid cycle in NAc and ACC in shocked mice
Fluoxetine Treatment Rescues Energy Metabolism Pathway Alterations in a Posttraumatic Stress Disorder Mouse Model. Chi-Ya Kao, et al. Mol Neuropsychiatry. 2016 May;2(1):46-59. PMC4996011, Fig. 2

Altered enzyme and metabolite levels of the citric acid cycle in NAc and ACC in shocked mice. In NAc (a) and ACC (b), enzymes and metabolites involved in the citric acid cycle were downregulated in the shocked mice. Oval- and rectangle-shaped boxes represent enzymes and metabolites of the citric acid cycle, respectively. Red and blue boxes indicate increased and decreased levels, respectively, in the shocked mice compared to control mice. Red and blue box shade intensities represent the level of fold change expressed by log2 ratio (colors refer to the online version only).
